Organism: Homo sapiens
Source: OmniPath curated transcription factor targets

Targets, with the resources that list them (2):
- AFP (alpha fetoprotein): CollecTRI, ExTRI, SIGNOR; PMID 18669658, 23776228
- NFKBIA (NFKB inhibitor alpha): CollecTRI, SIGNOR; PMID 23776228

Transcription factor: ZBTB20 (zinc finger and BTB domain containing 20)
